Candidate Homo sapiens genes, from OCR of the figure and alias matching: SMURF2, SMAD7, TRAF6, SMAD2, SMAD3, SMAD6, SMAD4

Caption: Transforming growth factor β (TGF-β)-induced activation of c-Jun amino terminal kinase (JNK) and p38 mitogen-activated protein kinase (MAPK) signaling, and the IκB kinase (IKK) pathway. Ligand-bound TGF-β receptors interact with TRAF6 and TGF-β-activated kinase 1 (TAK1), and induce Lys63-linked polyubiquitylation of TRAF6, which then activates TAK1 and downstream kinases, such as JNK, p38 MAPK, and IKK. Smad6 inhibits the TGF-β-induced JNK and p38 MAPK activation by recruiting a deubiquitylase A20 to deubiquitylate TRAF6, whereas Smad7 promotes TGF-β-induced JNK and p38 MAPK activation by directing the TGF-β receptors to caveolin-1-containing lipid rafts through interaction with Smurf2. Activated JNK and p38 MAPK then phosphorylate their targeted transcription factors, and IKK phosphorylates nuclear factor-κB (NF-κB), and these transcription factors cooperate with activated Smads to regulate apoptosis and epithelial-to-mesenchymal transition (EMT). In addition, JNK directly phosphorylates receptor-activated Smad (R-Smad) to regulate Smad activity. TRAF6 can also stimulate proteolytic cleavage of TβRI dependent on presenillin 1 and Lys63 ubiquitylation of TRAF6 to generate the intracellular domain (ICD) of TβRI, which then translocates into the nucleus to regulate cell invasion. SARA, Smad anchor for receptor activation; MKK, MAP kinase kinase; TRAF6, tumor necrosis factor receptor–associated factor 6.
Paper: Non-Smad Signaling Pathways of the TGF-β Family. Ying E. Zhang. Cold Spring Harb Perspect Biol. 2017 Feb;9(2):a022129. PMC5287080, F2
Pathway figure: Transforming growth factor B (TGFB)-induced activation of c-Jun amino terminal kinase (JNK) and p38 mitogen-activated protein kinase (MAPK) signaling, and the IKB kinase (IKK) pathway
